MNXR161595: Phospholipid: diacylglycerol acyltransferase (14:0/20:4(5Z,8Z,11Z,14Z)/16:1(9Z))

Reaction: 1,2-Diacyl-sn-glycerol(14:0/20:4(5Z,8Z,11Z,14Z)) + Phosphatidylethanolamine(14:0/16:1(9Z)) = Triacylglycerol (14:0/20:4(5Z,8Z,11Z,14Z)/16:1(9Z)) + 1-tetradecanoyl-sn-glycero-3-phosphoethanolamine
Not balanced or not checked.

The same reaction in each source database:
- BiGG PLDAGAT_MYRS_ARA_HDE_PE_9_c (Phospholipid: diacylglycerol acyltransferase (14:0/20:4(5Z,8Z,11Z,14Z)/16:1(9Z))): 1-Acyl-sn-glycero-3-phosphoethanolamine (n-C14:0) + Triacylglycerol (14:0/20:4(5Z,8Z,11Z,14Z)/16:1(9Z)) = 1,2-Diacyl-sn-glycerol(14:0/20:4(5Z,8Z,11Z,14Z)) + Phosphatidylethanolamine(14:0/16:1(9Z))
